L-histidine degradation into L-glutamate in Rhizobium meliloti (strain 1021) (Ensifer meliloti) (Sinorhizobium meliloti)

Class: Amino-acid degradation

Sub-pathway: N-formimidoyl-L-glutamate from L-histidine
Step 1 of 3: Histidine ammonia-lyase, gene hutH (RB0831), UniProt O31197, EC 4.3.1.3
  L-histidine = trans-urocanate + NH4(+) [RHEA:21232]
  Location: Cytoplasm
Step 2 of 3: Urocanate hydratase, gene hutU (RB0829), UniProt Q92V80, EC 4.2.1.49
  4-imidazolone-5-propanoate = trans-urocanate + H2O [RHEA:13101]
  Cofactors: NAD(+)
  Location: Cytoplasm
  Function: Catalyzes the conversion of urocanate to 4-imidazolone-5-propionate.
  Evidence for the pathway: by sequence model
Step 3 of 3: Imidazolonepropionase, gene hutI (RB0832), UniProt O31196, EC 3.5.2.7
  4-imidazolone-5-propanoate + H2O = N-formimidoyl-L-glutamate [RHEA:23660]
  Cofactors: Zn(2+), Fe(3+)
  Location: Cytoplasm
  Evidence for the pathway: by sequence model
